Pathway figure: Differentiation of vulE vs
Paper: The Caenorhabditis elegans vulva: A post-embryonic gene regulatory network controlling organogenesis. Ted O. Ririe, et al. Proc Natl Acad Sci U S A. 2008 Dec 23;105(51):20095-20099. PMC2629251, F2
Possible Caenorhabditis elegans genes, matched automatically to the figure's text: nhr-67, cog-1, lin-11, egl-38, zmp-1, lin-3

Caption: Differentiation of vulE vs. vulF. The positions of the vulE and vulF cells relative to the anchor cell (AC) are shown. vulF is closer spatially than vulE to the AC. The network diagram was generated using BioTapestry Editor, Version 2.1.0 (www.biotapestry.org) (). Linkages with arrowheads represent positive inputs and linkages with bar-heads represent repressor inputs for target gene expression. Black font indicates detectable expression levels and gray font indicates no detectable expression. This model presumes that nhr-67 acts in the AC to differentiate between vulE and vulF cells. Signal X could be Ras, Wnt, or some other signaling pathway. The blue linkage in vulF is indicated by a thicker line than the blue linkage in vulE because it is hypothesized that vulF receives higher levels of signal X-mediated nhr-67 signal from the AC. The thick purple and pink linkages highlight differences in the network architecture between the vulE and vulF cells, respectively.
